Regulated entity: RNF43
Type: protein
Organism: Homo sapiens
Identifier: Q68DV7
Protein name: E3 ubiquitin-protein ligase RNF43

Curated causal relations that act on it:
1. Ub:E2 (complex: E2 conjugating enzyme, Ubiquitin) up-regulates the activity of RNF43 by ubiquitination.
  Evidence (PMID 34199813; Homo sapiens): The ubiquitination process is mediated sequentially by three classes of enzymes consisting of a Ub-activating enzyme E1, a Ub-conjugating enzyme E2, and a Ub ligase E3. Ub is first activated by E1 in an adenosine 5′-triphosphate (ATP)-dependent manner t